Automatic matches of the figure's words to Homo sapiens gene names (unchecked): PCLAF, MTOR, RPS6KB1, EIF4EBP1, RPS6KB2, EIF4E, EIF4E2, EIF4E3, IL6R

Caption: The mTOR pathway regulates signal-dependent translation in human neutrophils activated via the PAF receptor. (A) Freshly isolated PMNs were activated with 100 nM PAF for 30 min followed by staining for mTOR. (B) The peptide immunogen against which the anti-mTOR antibody was raised completely quenched the immunofluorescent staining. (C) Components of the mTOR pathway in human neutrophils activated by PAF (also see ). S6K1 and related members of this family are also called p70S6 kinases. In other cell types, phosphatidylinositol 3-kinase (PI-3K) lies upstream of mTOR and may also mediate parallel signaling to S6K1 and 4E-BP1 (), but this has not been formally demonstrated for signaling to the mTOR pathway via the PAF receptor.
Paper: Neutrophils alter the inflammatory milieu by signal-dependent translation of constitutive messenger RNAs. Stephan W. Lindemann, et al. Proc Natl Acad Sci U S A. 2004 May 4;101(18):7076-7081. PMC406468, F5
Pathway figure: The mTOR pathway regulates signal-dependent translation in human neutrophils activated via the PAF receptor
